ModelSEED biochemistry: EC 2.7.12

1 reactions.

ATP + GLYCOGENIN <=> ADP + H+ + Protein-tyrosine-phosphates
  unnamed reaction, rxn46209; EC 2.7.12.2; MetaCyc RXN-16317